1-methylphenanthrene
Oncorhynchus mykiss, Comparative Toxicogenomics Database, MeSH C041507

Interactions in context:
- 1-methylphenanthrene inhibits the reaction [Tetrachlorodibenzodioxin binds to AHR2A protein] (PMID 12223220)
- 1-methylphenanthrene inhibits the reaction [Tetrachlorodibenzodioxin binds to AHR2B protein] (PMID 12223220)
